A compound

Properties:
Formula: C8H18N6O4
Exact mass: 262.139
Mol weight: 262.2663

The compound described above: Streptidine
KEGG compound C00837

Cross-references:
CAS: 85-17-6
PubChem: 4095
ChEBI: 27405
NIKKAJI: J4.910G
